enabled by adcy2a Drer
GO-CAM causal activity model. Organism: Danio rerio.
Gene products: adcy2a, itpr1b, plcb2

Activities:
1. activity of adcy2a [PMID 32859249]
   is causally upstream of or within atrioventricular canal development [PMID 32859249]

2. activity of adcy2a [PMID 32859249]
   is causally upstream of or within determination of heart left/right asymmetry [PMID 32859249]

3. activity of itpr1b [PMID 32859249]
   is causally upstream of or within atrioventricular canal development [PMID 32859249]

4. activity of itpr1b [PMID 32859249]
   is causally upstream of or within determination of heart left/right asymmetry [PMID 32859249]

5. activity of plcb2 [PMID 32859249]
   is causally upstream of or within atrioventricular canal development [PMID 32859249]

6. activity of plcb2 [PMID 32859249]
   is causally upstream of or within determination of heart left/right asymmetry [PMID 32859249]
Other statements:
- adcy2a
- atrioventricular canal development
- determination of heart left/right asymmetry
- itpr1b
- molecular_function
- plcb2